C1y-C1z:*-O1a:C1x+C1z+C2y-C1x+C1z+C2y; C1y-C5x:*-*:C1x+C1x+O1a-C1x+C1x+O5x; C2x-C5x:*-O5x:C2x+C2y-C2x+C1y; C2y-C1y:*-*:C1x+C1z+C2x-C1x+C1z+C5x
KEGG reaction class RC01865 (atom-type changes at the reaction centre, the different atoms and the matched atoms)

Substrate-product pairs:
7-Dehydrocholesterol / 14alpha-Hydroxy-5beta-cholest-7-ene-3,6-dione

Reactions:
7-Dehydrocholesterol <=> 14alpha-Hydroxy-5beta-cholest-7-ene-3,6-dione (R08132)

Pathways:
Insect hormone biosynthesis (rn00981)

Orthologs:
cytochrome P450 family 307 subfamily A (K14939)
